Type: fusion protein
Organism: Homo sapiens

Targets:
- [this fusion protein] up-regulates AKT (protein family) (indirect). PMID 28370702
- [this fusion protein] stabilizes HIF1A (indirect). PMID 27141364
- [this fusion protein] up-regulates KRAS (indirect). PMID 19483050
- [this fusion protein] up-regulates the activity of SMYD2 by methylation. PMID 28370702
- [this fusion protein] up-regulates the activity of ERK1/2 (protein family) by phosphorylation. PMID 21415216
- [this fusion protein] up-regulates the activity of STAT3 by phosphorylation. PMID 21415216
- [this fusion protein] increases the expression of HIF1A by transcriptional regulation (indirect). PMID 27141364

Regulator: EML4-ALK
Identifier: SIGNOR-FP8